Lbr: innate immunity interactions
Curated in InnateDB. Organism: Mus musculus.

- Eed interacts with Lbr (physical association). coimmunoprecipitation, stem cell, embryo, PMID 24457600; affinity chromatography technology, PMID 24457600
- Irf8 interacts with Lbr (physical association; Lbr dna). chromatin immunoprecipitation array, macrophage, ascites, PMID 21731497